A compound

## Properties
- Formula: C2H2OR2

## Reactions
- this compound + H2O <=> Glycol (R02822, EC 3.3.2.10)
- Alkene + Oxygen + NADH + H+ <=> this compound + NAD+ + H2O (R02823, EC 1.14.13.25)

This compound is Epoxide.
KEGG compound C00722
Also called: Oxirane; Alkene oxide; Olefin oxide

## Comment
- Generic compound in reaction hierarchy

## Cross-references
- PubChem: 3988
